(11R)-Carlactonoic acid <=> 5-Deoxystrigol
KEGG reaction R13563

Equation
(11R)-Carlactonoic acid <=> 5-Deoxystrigol

Compounds
* 5-Deoxystrigol (C18037, C19H22O5)
* (11R)-Carlactonoic acid (C23076, C19H24O5)

Pathways
* Carotenoid biosynthesis (map00906)
* Biosynthesis of secondary metabolites (map01110)

Orthologs
* 5-deoxystrigol synthase (CYP722C, K28537)

Comment
* 5-deoxystrigol synthase
* unclear reaction

References
* Wakabayashi T et al. CYP722C from Gossypium arboreum catalyzes the conversion of carlactonoic acid to  5-deoxystrigol. Planta 251:97 (2020) PMID:32306106
